GET complex
Organism: Saccharomyces cerevisiae S288C
Source: CYC2008 curated catalogue

Subunits:
GET1
GET2
GET3

Method: Affinity Capture-MS
References: PMID 16269340